Multidrug resistance (MDR) in cancer and nanoparticle-mediated strategies to overcome them
Recent Advancements in Bioactive Natural Products and Nanoparticle-Mediated Drug Delivery in Cancer Therapy. Sujay Kumar Bhajan, et al. Int J Mol Sci. 2026 Feb;27(3). PMC12897865, F4

Mechanisms of multidrug resistance (MDR) in cancer and nanoparticle-mediated strategies to overcome them. The key cellular and microenvironmental factors contributing to MDR include the overexpression of drug efflux pumps, activation of anti-apoptotic pathways, hypoxic or acidic TME, metabolic rewiring, and the persistence of cancer stem cells (CSCs) via epithelial–mesenchymal transition (EMT). Nanoparticle strategies designed to circumvent these barriers include: (1) bypassing efflux pumps via endocytosis; (2) co-delivery of chemotherapeutics with siRNA or inhibitors; (3) targeting TME components like tumor-associated macrophages (TAMs); and (4) specific inhibition of metabolic pathways (e.g., OXPHOS) and CSC markers

Text mining of the figure suggests these Homo sapiens genes: NPS, TAM, EGFR
